The Peptidase from Archaea and Bacteria-6 (PAB6) Family (TC 9.B.252)
============================================================

Transporter Classification Database family. Class 9: Incompletely Characterized Transport Systems; subclass 9.B: Putative transport proteins. Superfamily: CAAX Superfamily. 16 transport systems.

9.B.252.1.1  Uncharacterized protein of 206 aas and 5 TMSs.
  Example: UP of Candidatus Wolfebacteria bacterium
  Protein: AKM78243 - AKM78243.1 hypothetical protein UX70_C0001G0522 - Candidatus Wolfebacteria bacterium GW2011_GWB1_47_1 - 5 TMS

9.B.252.1.2  Uncharacterized protein of 220 aas and 5 TMSs
  Example: UP of the Parcubacterial group
  Protein: KKS27593 - KKS27593.1 hypothetical protein UU88_C0004G0010 - Parcubacteria group bacterium GW2011_GWC1_42_11 - 5 TMS

9.B.252.1.3  Uncharacterized protein of 220 aas and 5 - 7 TMSs
  Example: UP of Candidatus Kaiserbacteria bacterium
  Protein: OGG58969 - OGG58969.1 hypothetical protein A3C89_03730 - Candidatus Kaiserbacteria bacterium RIFCSPHIGHO2_02_FULL_50_50 - 6 TMS

9.B.252.1.4  Uncharacterized protein of 246 aas and 6 TMSs.
  Example: UP of Candidatus Terrybacteria bacterium
  Protein: OHA46949 - OHA46949.1 hypothetical protein A2828_02810 - Candidatus Terrybacteria bacterium RIFCSPHIGHO2_01_FULL_43_35 - 6 TMS

9.B.252.1.5  Uncharacterized protein of 203 aas and 5 TMSs
  Example: UP of Candidatus Azambacteria bacterium
  Protein: OGD23555 - OGD23555.1 hypothetical protein A2Z10_00695 - Candidatus Azambacteria bacterium RBG_16_47_10 - 5 TMS

9.B.252.1.6  Uncharacterized protein of 216 aas and 6 TMSs
  Example: UP of Candidatus Giovannonibacteria bacterium
  Protein: kkw36709

9.B.252.2.1  Uncharacteerized protein of 223 aas and 5 TMSs.
  Example: UP of Candidatus Jorgensenbacteria bacterium
  Protein: KKT92179 - KKT92179.1 hypothetical protein UW92_C0005G0027 - Candidatus Jorgensenbacteria bacterium GW2011_GWA2_45_13 - 5 TMS

9.B.252.2.2  Uncharacterized protein of 197 aas and 6 TMSs.
  Example: UP of Candidatus Harrisonbacteria bacterium
  Protein: OGY64074 - OGY64074.1 hypothetical protein A3B92_01865 - Candidatus Harrisonbacteria bacterium RIFCSPHIGHO2_02_FULL_42_16 - 6 TMS

9.B.252.2.3  Uncharacterized protein of 216 aas and 6 TMSs.
  Example: UP of Candidatus Harrisonbacteria bacterium
  Protein: PIT92615 - PIT92615.1 hypothetical protein COU08_01300 - Candidatus Harrisonbacteria bacterium CG10_big_fil_rev_8_21_14_0_10_42_17 - 6 TMS

9.B.252.3.1  Uncharacterized protein of 204 aas and 5 TMSs. This protein shows substantial sequence similarity with type 4 prepilin-like protein leader peptide-processing enzymes including those listed under TC#s 3.A.11.1.5 and 1.3, 3.A.15.1.1, 2.1 and 3.1, 9.B.220.1.2, 9.B.252.3.1 and 1.A.54.5.3. Thus, it is likely to be an integral membrane peptidase/protease.
  Example: UP of Candidatus Nealsonbacteria bacterium
  Protein: PIR70849 - PIR70849.1 hypothetical protein COU44_02795 - Candidatus Nealsonbacteria bacterium CG10_big_fil_rev_8_21_14_0_10_40_24 - 5 TMS

9.B.252.3.2  Uncharacterized protein of 192 aas and 5 TMSs.
  Example: UP of Candidatus Berkelbacteria bacterium
  Protein: OGD56064.1 - hypothetical protein A2V71_03875 - Candidatus Berkelbacteria bacterium RBG_13_40_8 - 5 TMS

9.B.252.3.3  Type 4 prepilin-like protein leader peptide-processing enzyme of 219 aas and 6 TMSs in a 2 + 4 arrangement.
  Example: Peptidase of Candidatus Daviesbacteria bacterium
  Protein: KKQ78270 - KKQ78270.1 Type 4 prepilin-like protein leader peptide-processing enzyme - Candidatus Daviesbacteria bacterium GW2011_GWF2_38_6 - 6 TMS

9.B.252.3.4  Putative type IV leader peptidase/N-methyltransferase of 299 aas and 8 TMSs.
  Example: Peptidase of Candidatus Daviesbacteria bacterium
  Protein: KKS11777 - KKS11777.1 putative type IV leader peptidase/N-methyltransferase - Candidatus Daviesbacteria bacterium GW2011_GWB1_41_5 - 8 TMS

9.B.252.3.5  Uncharacteerized protein of 200 aas and 5 TMSs
  Example: UP of Candidate division CPR2 bacterium
  Protein: KKQ95240 - KKQ95240.1 hypothetical protein UT18_C0002G0017 - candidate division CPR2 bacterium GW2011_GWC2_39_10 - 5 TMS

9.B.252.3.6  Uncharacterized protein of 272 aas and 8 TMSs.
  Example: UP of Parcubacteria bacterium
  Protein: KPJ73630.1 - hypothetical protein AMJ48_00120 - Parcubacteria bacterium DG_74_1 - 8 TMS

9.B.252.3.7  DUF996 domain-containing protein of 324 aas and 5 TMSs.
  Example: UP of Thermococcus eurythermalis
  Protein: WP_050003416.1 - DUF996 domain-containing protein - Thermococcus eurythermalis - 5 TMS